MNXR179671: R_Bc24

Reaction: L-Tryptophan_biomass + a tRNATrp = L-Tryptophanyl-tRNA(Trp)
Not balanced or not checked.
Compounds:
- L-Tryptophan_biomass (MNXM527824; seedM:cpd29815)
- a tRNATrp (MNXM90755; metacycM:TRP-tRNAs), C28H34N11O21P3*, charge -3, SMILES [*]OP(=O)([O-])OC[C@H]1O[C@@H](N2C=CC(N)=NC2=O)[C@H](O)[C@@H]1OP(=O)([O-])OC[C@H]1O[C@@H](N2C=CC(N)=NC2=O)[C@H](O)[C@@H]1OP(=O)([O-])OC[C@H]1O[C@@H](N2C=NC3=C(N)N=CN=C32)[C@H](O)[C@@H]1O
- L-Tryptophanyl-tRNA(Trp) (MNXM741203; seedM:cpd12336)

The same reaction in each source database:
- ModelSEED rxn31131 (R_Bc24): L-Tryptophanyl-tRNA(Trp) = tRNA(Trp) + L-Tryptophan_biomass
